arachidonyl-2-chloroethylamide
Danio rerio, Comparative Toxicogenomics Database, MeSH C119325

Arachidonyl-2-chloroethylamide results in decreased expression of protein:
- pax6a (PMID 30648819)

Interactions in context:
- FGF8 mRNA inhibits the reaction [[Ethanol co-treated with arachidonyl-2-chloroethylamide] results in decreased expression of GAD1 mRNA] (PMID 32472575)
- [Ethanol co-treated with arachidonyl-2-chloroethylamide] results in decreased expression of GAD1 mRNA (PMID 32472575)
- [Ethanol co-treated with arachidonyl-2-chloroethylamide] results in decreased expression of PAX6A protein (PMID 30648819)
- Rimonabant inhibits the reaction [arachidonyl-2-chloroethylamide results in decreased expression of PAX6A protein] (PMID 30648819)
- Rimonabant inhibits the reaction [[Ethanol co-treated with arachidonyl-2-chloroethylamide] results in decreased expression of PAX6A protein] (PMID 30648819)

Effects on cell and tissue processes:
- [Ethanol co-treated with arachidonyl-2-chloroethylamide] affects brain development, in Embryo, Nonmammalian, Brain (PMID 30648819)
- [Ethanol co-treated with arachidonyl-2-chloroethylamide] results in increased exploration behavior (PMID 32472575)
- FGF8 mRNA inhibits the reaction [[Ethanol co-treated with arachidonyl-2-chloroethylamide] results in increased exploration behavior] (PMID 32472575)
- arachidonyl-2-chloroethylamide affects eye development, in Embryo, Nonmammalian, Eye (PMID 30648819)
- [Ethanol co-treated with arachidonyl-2-chloroethylamide] affects eye development, in Embryo, Nonmammalian, Eye (PMID 30648819)
- [Ethanol co-treated with arachidonyl-2-chloroethylamide] results in decreased eye development, in Embryo, Nonmammalian, Eye (PMID 32472575)
- FGF8 mRNA inhibits the reaction [[Ethanol co-treated with arachidonyl-2-chloroethylamide] results in decreased eye development], in Embryo, Nonmammalian, Eye (PMID 32472575)
- Rimonabant inhibits the reaction [arachidonyl-2-chloroethylamide affects eye development], in Embryo, Nonmammalian, Eye (PMID 30648819)
- arachidonyl-2-chloroethylamide affects swimming behavior, in Embryo, Nonmammalian (PMID 30648819)
- [Ethanol co-treated with arachidonyl-2-chloroethylamide] affects swimming behavior, in Embryo, Nonmammalian (PMID 30648819)
- Rimonabant inhibits the reaction [[Ethanol co-treated with arachidonyl-2-chloroethylamide] affects swimming behavior], in Embryo, Nonmammalian (PMID 30648819)
- SHHA protein inhibits the reaction [[Ethanol co-treated with arachidonyl-2-chloroethylamide] affects swimming behavior], in Embryo, Nonmammalian (PMID 30648819)
- [Ethanol co-treated with arachidonyl-2-chloroethylamide] affects tissue development, in Embryo, Nonmammalian, Eye (PMID 30648819)
- [Ethanol co-treated with arachidonyl-2-chloroethylamide] affects tissue development, in Embryo, Nonmammalian, Brain (PMID 30648819)
